References for The S100 Calcium-binding protein (S100) Family (TC 8.A.81)
============================================================

Dziduszko, A. and M.A. Ozbun. (2013). Annexin A2 and S100A10 regulate human papillomavirus type 16 entry and intracellular trafficking in human keratinocytes. J. Virol. 87: 7502-7515.
Jirku, M., Z. Lansky, L. Bednarova, M. Sulc, L. Monincova, P. Majer, L. Vyklicky, J. Vondrasek, J. Teisinger, and K. Bousova. (2016). The characterization of a novel S100A1 binding site in the N-terminus of TRPM1. Int J Biochem. Cell Biol. [Epub: Ahead of Print]
Miwa, N., T. Uebi, and S. Kawamura. (2008). S100-annexin complexes--biology of conditional association. FEBS J. 275: 4945-4955.
Rescher, U. and V. Gerke. (2008). S100A10/p11: family, friends and functions. Pflugers Arch 455: 575-582.
Sturchler, E., J.A. Cox, I. Durussel, M. Weibel, and C.W. Heizmann. (2006). S100A16, a novel calcium-binding protein of the EF-hand superfamily. J. Biol. Chem. 281: 38905-38917.